NPT1 (SGD:S000005735)
GO-CAM causal activity model. Organism: Saccharomyces cerevisiae S288C.

Annotated activities:
- NPT1 acts in subtelomeric heterochromatin formation [mutant phenotype: PMID 11901108]
- NPT1 acts in rDNA heterochromatin formation [mutant phenotype: PMID 11901108]
- NPT1 acts in nicotinate nucleotide salvage [direct assay: PMID 11884393]
- NPT1 has nicotinate phosphoribosyltransferase activity [direct assay: PMID 9521740]
Other statements:
- NPT1 (located in nucleus) [direct assay: PMID 11884393]